The Prokaryotic Molybdopterin-containing Oxidoreductase (PMO) Family (TC 5.A.3)

Transporter Classification Database family. Class 5: Transmembrane Electron Carriers; subclass 5.A: Transmembrane 2-electron transfer carriers. Superfamily: Iron-Sulfur Protein (ISP) Superfamily. 23 transport systems.

5.A.3.1.1  Anaerobic, respiratory, membrane-bound nitrate reductase, NarGHI. Two protons are consumed in the cytoplasm while two protons are released in the periplasm, contributing to the pmf (Simon et al., 2008).
  Example: NarGHI of E. coli NarG (α) NarH (β) NarI (γ) [Bacteria and archaea]
  Substrates: electron
  Proteins: narG (P09152) - Respiratory nitrate reductase 1 alpha chain - Escherichia coli (strain K12) - Cell membrane / Peripheral membrane protein; narH (P11349) - Respiratory nitrate reductase 1 beta chain - Escherichia coli (strain K12) - Cell membrane / Peripheral membrane protein; narI (P11350) - Respiratory nitrate reductase 1 gamma chain - Escherichia coli (strain K12) - 5 TMS - Cell inner membrane / Multi-pass membrane protein
  Structures: 1Q16, 1R27, 1SIW, 1Y4Z, 1Y5I, 1Y5L, 1Y5N, 3EGW, 3IR5, 3IR6, 3IR7
  PMIDs: 2674654, 2233673, 8905232, 9278503, 16738553, 6094247, 2995309, 2668029, 3308846, 3053688, 9585550, 9632249, 16540088, 16286471, 20236317, 12910261, 14725769, 2832376, 1321049, 8383531, 8388253, 8664273, 9516445, 15919996
  Pfam: PF00384, PF01568, PF02665

5.A.3.1.2  Anaerobic, respiratory, membrane-bound nitrate reductase, NarZYV (Blasco et al., 1990)BacteriaNarZYV of E. coli NarZ(α) P19319 NarY(β) P19318 NarV(γ) P19316
  Substrates: electron
  Proteins: narV (P0AF32) - Respiratory nitrate reductase 2 gamma chain - Escherichia coli (strain K12) - 5 TMS - Cell inner membrane / Multi-pass membrane protein; narY (P19318) - Respiratory nitrate reductase 2 beta chain - Escherichia coli (strain K12) - Cell membrane / Peripheral membrane protein; narZ (P19319) - Respiratory nitrate reductase 2 alpha chain - Escherichia coli (strain K12) - Cell membrane / Peripheral membrane protein
  PMIDs: 2233673, 9097039, 9278503, 16738553, 15919996
  Pfam: PF00384, PF01568, PF02665

5.A.3.1.3  
  Substrates: electron

5.A.3.2.1  Anaerobic, respiratory, membrane-bound formate dehydrogenase, FdnGHI. Two protons are consumed in the cytoplasm while two protons are released in the periplasm, contributing to the pmf (Simon et al., 2008).
  Example: FdnGHI of E. coli FdnG (α) FdnH (β) FdnI (γ) [Bacteria and archaea]
  Substrates: electron
  Proteins: fdnH (P0AAJ3) - Formate dehydrogenase, nitrate-inducible, iron-sulfur subunit - Escherichia coli (strain K12) - Cell membrane / Single-pass membrane protein; fdnI (P0AEK7) - Formate dehydrogenase, nitrate-inducible, cytochrome b556(Fdn) subunit - Escherichia coli (strain K12) - 4 TMS - Cell inner membrane / Multi-pass membrane protein; fdnG (P24183) - Formate dehydrogenase, nitrate-inducible, major subunit - Escherichia coli (strain K12) - 2 TMS - Periplasm
  Structures: 1KQF, 1KQG
  PMIDs: 1834669, 9097039, 9278503, 16738553, 17218314, 11884747, 15919996
  Pfam: PF04879, PF00384, PF01568, PF09163, PF00033

5.A.3.3.1  Anaerobic dimethylsulfoxide (DMSO) reductase, (YnfEFGH) (Weiner et al., 1992; Lubitz and Weiner, 2003)BacteriaYnfEFGH of E. coli YnfE(α or A chain) (reductase) (P77374) YnfF (α or A chain) (reductase) (P77783) YnfG (β or B chain) (electron transfer protein) (P0AAJ1) YnfH (γ or C chain) (membrane anchor protein) (P76173)
  Substrates: electron
  Proteins: ynfG (P0AAJ1) - Probable anaerobic dimethyl sulfoxide reductase chain YnfG - Escherichia coli (strain K12) - Cell membrane / Peripheral membrane protein / Cytoplasmic side; ynfH (P76173) - Anaerobic dimethyl sulfoxide reductase chain YnfH - Escherichia coli (strain K12) - 8 TMS - Cell inner membrane / Multi-pass membrane protein; ynfE (P77374) - Putative dimethyl sulfoxide reductase chain YnfE - Escherichia coli (strain K12) - 1 TMS - Cell membrane / Peripheral membrane protein / Cytoplasmic side; ynfF (P77783) - Probable dimethyl sulfoxide reductase chain YnfF - Escherichia coli (strain K12) - 1 TMS - Cell membrane / Peripheral membrane protein / Cytoplasmic side
  PMIDs: 9097039, 9278503, 16738553, 17218314
  Pfam: PF04879, PF00384, PF01568, PF00037, PF04976

5.A.3.3.2  Anaerobic dimethyl sulfoxide (DMSO) reductase, DmsABC (Lubitz and Weiner, 2003)BacteriaDmsABC of E. coli DmsA(α) P18775 DmsB(β) P18776 DmsC(γ) P18777
  Substrates: electron
  Proteins: dmsA (P18775) - Dimethyl sulfoxide reductase DmsA - Escherichia coli (strain K12) - 1 TMS - Cell membrane / Peripheral membrane protein / Cytoplasmic side; dmsB (P18776) - Anaerobic dimethyl sulfoxide reductase chain B - Escherichia coli (strain K12) - Cell membrane / Peripheral membrane protein / Cytoplasmic side; dmsC (P18777) - Anaerobic dimethyl sulfoxide reductase chain C - Escherichia coli (strain K12) - 8 TMS - Cell inner membrane / Multi-pass membrane protein
  PMIDs: 3062312, 8905232, 9278503, 16738553, 2170332, 8125918, 10801884, 17218314, 2174699, 1653010, 8429002, 15919996
  Pfam: PF04879, PF00384, PF01568, PF00037, PF04976

5.A.3.3.3  Anaerobic dimethylsulfoxide (DMSO)/trimethylamine-N-oxide (TMAO) reductase (Müller and DasSarma, 2005)
  Example: DmsABCE of Halobacterium sp. strain NRC-1 DmsA (α) (AAG19284) DmsC (β) (AAG19286) DmsB (γ1) (AAG19285) DmsE (γ2 (AAG19283) [Archaea]
  Substrates: electron
  Proteins: dmsC (Q9HR72) - Putative dimethyl sulfoxide reductase membrane subunit C - Halobacterium salinarum (strain ATCC 700922 / JCM 11081 / NRC-1) (Halobacterium halobium) - 10 TMS - Cell inner membrane / Multi-pass membrane protein; dmsB (Q9HR73) - Putative dimethyl sulfoxide reductase iron-sulfur subunit B - Halobacterium salinarum (strain ATCC 700922 / JCM 11081 / NRC-1) (Halobacterium halobium) - Cell inner membrane / Multi-pass membrane protein; dmsA (Q9HR74) - Putative dimethyl sulfoxide reductase catalytic subunit A - Halobacterium salinarum (strain ATCC 700922 / JCM 11081 / NRC-1) (Halobacterium halobium) - Cell inner membrane / Multi-pass membrane protein; Q9HR75 - DmsE (Gamma-2) - Halobacterium salinarium (Halobacterium halobium) - Cell inner membrane / Multi-pass membrane protein
  PMIDs: 11016950
  Pfam: PF04879, PF00384, PF01568, PF00037, PF03916

5.A.3.4.1  Anaerobic trimethylamine-N-oxide (TMAO) reductase 1, TorAC (Mejean et al., 1994)BacteriaTorAC of E. coli TorA (α) (precursor 1) (P33225) TorC (cytochrome c-type protein) (P33226)
  Substrates: electron
  Proteins: torA (P33225) - Trimethylamine-N-oxide reductase 1 - Escherichia coli (strain K12) - Periplasm; torC (P33226) - Cytochrome c-type protein TorC - Escherichia coli (strain K12) - 1 TMS - Cell inner membrane / Single-pass type II membrane protein; torD (P36662) - Chaperone protein TorD - Escherichia coli (strain K12) - Cytoplasm
  PMIDs: 8022286, 8905232, 9278503, 16738553, 8302830, 2512991, 9427745, 17218314, 8039676, 10411745, 11056172, 11562502, 9632735, 12766163
  Pfam: PF00384, PF01568, PF03264, PF02613

5.A.3.4.2  Periplasmic anaerobic trimethylamine-N-oxide reductase 2, TorYZ (also called YecK/BisZ) (Gon et al. 2000). It also reduces biotin sulfoxide and other N- and S-oxides, but less efficiency that TMAO.
  Example: TorYZ of E. coli TorY (cytochrome c-type protein) (P52005) TorZ (α) (P58362) [Bacteria]
  Substrates: electron
  Proteins: torY (P52005) - Cytochrome c-type protein TorY - Escherichia coli (strain K12) - 1 TMS - Cell inner membrane / Single-pass type II membrane protein; torZ (P58362) - Trimethylamine-N-oxide reductase 2 - Escherichia coli O157:H7 - 1 TMS - Periplasm
  PMIDs: 9097040, 9278503, 16738553, 8919859, 11004177, 11206551, 11258796
  Pfam: PF03264, PF00384, PF01568

5.A.3.4.3  Biotin d-sulfoxide reductase, BisC (requires a small thioredoxin-like protein) (Pierson and Campbell, 1990)BacteriaBisC of E. coli BisC (α) (P20099)
  Substrates: electron
  Protein: bisC (P20099) - Biotin sulfoxide reductase - Escherichia coli (strain K12) - Membrane / Multi-pass membrane protein
  PMIDs: 2180922, 8041620, 9278503, 16738553
  Pfam: PF00384, PF01568

5.A.3.4.4  Periplasmic anaerobic methionine oxide reductase 2, TorYZ (also called MtsZ/BisC), both with an N-terminal TMS. It supports survival of Haemophilus influenzae in an in vivo model of infection (Dhouib et al. 2016). It is an S- and N-oxide reductase with a stereospecificity for S-sulfoxides. The enzyme converts two physiologically relevant sulfoxides, biotin sulfoxide (BSO) and methionine sulfoxide (MetSO), with the kinetic parameters suggesting that MetSO is the natural substrate of this enzyme (Dhouib et al. 2016).
  Example: TorYZ of Haemophilus influenzae
  Substrates: biotinate sulfoxide(1-), trimethylamine N-oxide, L-methionine S-oxide
  Proteins: torZ (P44798) - Trimethylamine-N-oxide reductase - Haemophilus influenzae (strain ATCC 51907 / DSM 11121 / KW20 / Rd) - 1 TMS - Periplasm; torY (P44799) - Cytochrome c-type protein TorY - Haemophilus influenzae (strain ATCC 51907 / DSM 11121 / KW20 / Rd) - 1 TMS - Cell inner membrane / Single-pass type II membrane protein

5.A.3.5.1  Thiosulfate reductase, PhsABC (Heinzinger et al., 1995). Menaquinone is the sole electron donor. The endoergonic reduction reaction is driven by the pmf by a reverse loop mechanism. The enzyme can catalyze oxidation of sulfide to sulfite and sulfite to thiosulfate in an exergonic reaction that is pmf-independent (Stoffels et al., 2011).
  Example: PhsABC of Salmonella typhimurium PhsA (α) (molybdopterin subunit) (P37600) PhsB (β) (reductase) (P0A1I1) PhsC (γ) (cytochrome b subunit) (P37602) [Bacteria]
  Substrates: electron
  Proteins: phsB (P0A1I1) - Thiosulfate reductase electron transfer subunit PhsB - Salmonella typhimurium (strain LT2 / SGSC1412 / ATCC 700720) - Membrane / Multi-pass membrane protein; phsA (P37600) - Thiosulfate reductase molybdopterin-containing subunit PhsA - Salmonella typhimurium (strain LT2 / SGSC1412 / ATCC 700720) - 1 TMS - Membrane / Multi-pass membrane protein; phsC (P37602) - Thiosulfate reductase cytochrome B subunit PhsC - Salmonella typhimurium (strain LT2 / SGSC1412 / ATCC 700720) - 5 TMS - Cell inner membrane / Multi-pass membrane protein
  PMIDs: 7751291, 11677609, 7737516
  Pfam: PF04879, PF00384, PF01568, PF00037

5.A.3.5.2  Polysulfide reductase, PsrABCBacteriaPsrABC of Wolinella succinogenes PsrA (α or chain A) (P31075) PsrB (β or chain B) (P31076) PsrC (γ or chain C) (P31077)
  Substrates: electron
  Proteins: psrA (P31075) - Polysulfide reductase chain A - Wolinella succinogenes (strain ATCC 29543 / DSM 1740 / CCUG 13145 / JCM 31913 / LMG 7466 / NCTC 11488 / FDC 602W) (Vibrio succinogenes) - Cell inner membrane / Multi-pass membrane protein; psrB (P31076) - Polysulfide reductase chain B - Wolinella succinogenes (strain ATCC 29543 / DSM 1740 / CCUG 13145 / JCM 31913 / LMG 7466 / NCTC 11488 / FDC 602W) (Vibrio succinogenes) - Cell inner membrane / Multi-pass membrane protein; psrC (P31077) - Polysulfide reductase chain C - Wolinella succinogenes (strain ATCC 29543 / DSM 1740 / CCUG 13145 / JCM 31913 / LMG 7466 / NCTC 11488 / FDC 602W) (Vibrio succinogenes) - 8 TMS
  PMIDs: 1597189, 14500908
  Pfam: PF04879, PF00384, PF01568, PF10518, PF03916

5.A.3.5.3  Nitrite reductase complex, NrfABCD with subunits: NrfA, 478 aas and 1 N-terminal TMS, P0ABK9; NrfB or YjcI, 188 aas and 1 N-terminal TMS, P0ABL1; NrfC or YjcJ, 223 aas and 1 N-terminal TMS, P0AAK7; NrfD or YjcK, 318 aas and 8 TMSs, P32709.
  Example: Bacteria Proteobacteria NrfABCD of E. coli
  Proteins: nrfD (P32709) - Protein NrfD - Escherichia coli (strain K12) - 8 TMS; nrfB (P0ABL1) - Cytochrome c-type protein NrfB - Escherichia coli (strain K12) - 1 TMS - Periplasm; nrfC (P0AAK7) - Protein NrfC - Escherichia coli (strain K12) - 1 TMS; nrfA (P0ABK9) - Cytochrome c-552 - Escherichia coli (strain K12) - 1 TMS

5.A.3.6.1  Arsenite oxidase, AoxABBacteriaAoxAB of Alcaligenes faecalis AoxB (α) (AOI) (Q7SIF4) AoxA (β) (AOII) (Q7SIF3)
  Substrates: electron
  Proteins: aioB (Q7SIF3) - Arsenite oxidase subunit AioB - Alcaligenes faecalis - Cell inner membrane / Multi-pass membrane protein; aioA (Q7SIF4) - Arsenite oxidase subunit AioA - Alcaligenes faecalis - Cell inner membrane / Multi-pass membrane protein
  Structures: 1G8J, 1G8K
  PMIDs: 11250197, 1331097
  Pfam: PF00384, PF01568, PF00355

5.A.3.7.1  Pyrogallol hydroxytransferase, AthL/BthLBacteriaAthL/BthL of Pelobacter acidigallici AthL (α) (P80563) BthL (β) (P80564)
  Substrates: electron
  Proteins: athL (P80563) - Pyrogallol hydroxytransferase large subunit - Pelobacter acidigallici - Cell inner membrane / Multi-pass membrane protein; bthL (P80564) - Pyrogallol hydroxytransferase small subunit - Pelobacter acidigallici - Cell inner membrane / Multi-pass membrane protein
  Structures: 1TI2, 1TI4, 1TI6, 1VLD, 1VLE, 1VLF, 4V4C, 4V4D, 4V4E
  PMIDs: 8647079, 10082952
  Pfam: PF00384, PF01568, PF05738

5.A.3.8.1  Selenate reductase, SerABCBacteriaSerABC of Thauera selenatis SerA (α) (Q9S1H0) SerB (β) (Q9S1G9 SerC (γ) (Q9S1G7)
  Substrates: electron
  Proteins: serC (Q9S1G7) - Selenate reductase subunit gamma - Thauera selenatis - 1 TMS - Periplasm; serB (Q9S1G9) - Selenate reductase subunit beta - Thauera selenatis - Periplasm; serA (Q9S1H0) - Selenate reductase subunit alpha - Thauera selenatis - 1 TMS - Periplasm
  PMIDs: 10826693, 9295321, 11914503
  Pfam: PF00384, PF01568, PF09459

5.A.3.8.2  Chlorate reductase, ClrABCBacteriaClrABC of Ideonella dechloratans ClrA (α) (P60068) ClrB (β) (P60069) ClrC (γ) (P60000)
  Substrates: electron
  Proteins: clrC (P60000) - Chlorate reductase subunit gamma - Ideonella dechloratans - 1 TMS - Periplasm; clrA (P60068) - Chlorate reductase subunit alpha - Ideonella dechloratans - 1 TMS - Periplasm; clrB (P60069) - Chlorate reductase subunit beta - Ideonella dechloratans - Periplasm
  PMIDs: 12957948
  Pfam: PF00384, PF01568, PF09459

5.A.3.9.1  Anaerobic ethylbenzene dehydrogenase, EbdABC (Johnson et al., 2001)BacteriaEbdABC in Azoarcus sp EB1 EbdA (α or A-chain) (AAK76387) EbdB (β or B-chain) (AAK76388 EbdC (γ or C-chain) (AAK76389)
  Substrates: electron
  Proteins: Q93PD0 - Anaerobic ethylbenzene dehydrogenase subunit C - Azoarcus sp. EB1; Q93PD1 - Anaerobic ethylbenzene dehydrogenase subunit B - Azoarcus sp. EB1; Q93PD2 - Ethylbenzene dehydrogenase subunit A - Azoarcus sp. EB1 - 1 TMS - Cell outer membrane / Multi-pass membrane protein
  PMIDs: 11443088
  Pfam: PF00384, PF01568, PF09459

5.A.3.10.1  Tetrathionate reductase, TtrABCBacteriaTtrABC of Bordetella bronchiseptica TtrA (α) (NP_887789) TtrB (β) (NP_887791) TtrC (γ) (NP_887790)
  Substrates: electron
  Proteins: Q7WMZ5 - Tetrathionate reductase subunit B - Bordetella bronchiseptica (Alcaligenes bronchisepticus) - Cell outer membrane / Multi-pass membrane protein; Q7WMZ6 - Tetrathionate reductase subunit C - Bordetella bronchiseptica (Alcaligenes bronchisepticus) - 9 TMS; Q7WMZ7 - Tetrathionate reductase subunit A - Bordetella bronchiseptica (Alcaligenes bronchisepticus) - Cell outer membrane / Multi-pass membrane protein
  PMIDs: 12910271
  Pfam: PF04879, PF00384, PF01568, PF00037, PF03916

5.A.3.10.2  Tetrathionate reductase, subunit A of 1173 aas and up to 4 TMSs, 2 TMSs N-terminal and 2 TMSs in the middle of the protein.
  Example: Tetrathionate reductase of Pyrobaculum aerophilum [Archaea, TACK group]
  Substrates: tetrathionate(2-)
  Protein: WP_011007831.1 - tetrathionate reductase subunit A - Pyrobaculum aerophilum - 3 TMS

5.A.3.11.1  Phenylacetyl-CoA:acceptor oxidoreductase (Rhee and Fuchs, 1999)BacteriaPadB2C2D of Azoarcus sp. EbN1 PadB2 (α) CAI09327 PadC2 (β) CAI09328 PadD (γ) CAI09186
  Substrates: electron
  Proteins: Q5P036 - Molybdenum enzyme, medium subunit,related to phenylacetyl-CoA: acceptor oxidoreductase - Azoarcus sp. (strain EbN1) - Cell membrane / Multi-pass membrane protein; Q5P037 - Molybdenum enzyme, large subunit,related to phenylacetyl-CoA: acceptor oxidoreductase - Azoarcus sp. (strain EbN1) - 3 TMS - Cell membrane / Multi-pass membrane protein; Q5P0H8 - Phenylacetyl-CoA:acceptor oxidoreductase - Azoarcus sp. (strain EbN1) - 8 TMS - Cell membrane / Multi-pass membrane protein
  PMIDs: 15551059
  Pfam: PF04879, PF00384, PF01568, PF00037, PF04976

5.A.3.11.2  The cytoplasmic sulfur/tetrathionate/polysulfide oxidoreductase, SreABC (Guiral et al., 2005) [While SreA and B most resemble 5.A.3.11.1, SreC most resembles 5.A.3.3.2.]BacteriaSreABC of Aquifex aeolicus SreA (α) (AAC07243) SreB (β) (AAC07244) SreC (γ) (AAC07245)
  Substrates: electron
  Proteins: O67278 - SreC aka DmsC aka DMSO reductase chain C - Aquifex aeolicus - 8 TMS; O67279 - SreB aka DmsB1 aka DMSO reductase chain B - Aquifex aeolicus - Vacuole membrane / Multi-pass membrane protein; O67280 - SreA aka DmsA aka DMSO reductase chain A - Aquifex aeolicus - Vacuole membrane / Multi-pass membrane protein
  PMIDs: 9537320
  Pfam: PF04879, PF00384, PF01568, PF04976